# SIN3A
Organism: Homo sapiens

Complexes listed under this subunit:
1. Mad-Max-mSin3B complex: SIN3B, MAX, MXD1, SIN3A [Compleat; PMID 7889570]
2. HT_DM_Cluster207: SIN3B, BRMS1L, SIN3A, SUDS3, BRMS1 [Compleat; PMID 22036573]
3. Smrt-Sin3A-Hdac7 complex: SIN3B, HDAC7, SIN3A, NCOR2 [Compleat; PMID 10640276]
4. REST-CoREST-mSIN3A complex: REST, SIN3A, RCOR1 [CORUM, Compleat; PMID 10734093]
5. transcriptional repressor complex: HDAC3, TBL1X, NCOR1, JUN, HMGB1, GLI3, SKI, GATA1, ARID4A, YWHAB, CBX5, HDAC4, CTBP2, TFAP4, SP3, ZBTB16, REST, GPS2, CTBP1, C1D, AKIRIN2, DEPDC1, JAZF1, ZFPM1, MIER1, SMARCC2, CORO2A, SMARCE1, PHF12, SIN3A, SPEN, CDX2, GFI1, RBBP8, TBL1XR1, ZNF350, PRDM16, RLIM, ZNF224, HEY2, DDX20, RCOR1, NCOR2 [Compleat; PMID 11804585, 11390640, 11283269, 15302918, 11090615, 12482978, 11486045, 15920471, 10734093, 12192000, 12628926, 12874834, 12802276, 11013082, 19158276, 16287852]
6. transcription factor complex: E2F8, HELT, FOXI3, PDLIM1, BMAL1, FOXE1, FOXN3, E2F3, SMAD7, TBX3, SMAD9, TP73, FOXN1, FOXP2, CLOCK, CRX, KLF4, MED7, FOXO3, SMAD6, FOXS1, LDB2, KDM1A, ONECUT3, FOXD2, PROP1, NCOR1, DEAF1, E2F6, FOXH1, CREG1, MTA2, FOS, JUN, PARP1, CDK4, SKI, XRCC6, RARG, POU2F1, ETS1, JUP, MYOD1, MYOG, TCF4, TCF3, GATA1, CREB1, HMGA1, TAL1, ATF1, ATF4, TFEB, POU3F2, HNF1A, USF1, NR4A1, CDK2, YY1, LMO2, ARNT, MSX1, RBL1, HOXA10, HOXA9, HOXA11, FOXN2, CTNNB1, HOXD12, MSX2, HNF1B, AHR, TCF7, ZEB1, PBX1, PBX2, PBX3, HNF4A, NKX2-1, RFX3, SOX2, NKX2-5, LBX1, SUB1, FOXG1, FOXA1, FOXA3, PKNOX1, GSC, FOXL2, HAND2, LMO4, PITX1, PRKDC, SMAD3, FOXK1, FOXO4, FOXK2, POU5F1, MEF2B, NHLH2, POU3F1, RELA, TLE1, FOXM1, RBL2, EP300, FOXO1, FOXF1, FOXF2, FOXC1, FOXD4, FOXI1, FOXL1, TBX2, CTBP1, FOXE3, SMAD4, TFDP1, TFDP2, E2F2, NCOA6, ANKRD1, E2F5, NR6A1, SIX1, TEAD4, TEAD2, SMAD2, SMAD1, ZFHX3, E2F4, HIF1A, FOXD1, BSX, SNAI3, FOXD4L6, TFDP3, GFI1B, FOXD4L5, FOXB2, NAA16, PMF1, MED27, FOXR1, FOXR2, FIGLA, FOXD4L3, ATF7IP, FOXI2, PTF1A, TFAP2D, LDB1, NPAS4, FOXP4, ZFPM1, RCOR2, ASCC1, TWIST2, FOXD4L4, NR4A3, CREBBP, HOXB13, GATA6, FOXJ1, E2F7, SNF8, HES6, AJUBA, FOXN4, RBM14, SIN3A, EYA3, TBX5, TEAD3, PITX2, SMAD5, NPAS2, EPAS1, FOXB1, FOXC2, TBL1Y, NAA15, FOXP3, FOXQ1, WWTR1, ALX4, FOXP1, TP63, SOX17, BEX1, ARNT2, TCF7L1, SRA1, GCM1, MLXIPL, ASCL3, TCF7L2, FOXD4L1, MED17, FOXJ2, LEF1, FOXD3, POU2F3, HDAC9, MED23, ABT1, BARX2, FOXJ3, SATB2, FOXA2, ATF5, MAFB, PUS1, IVNS1ABP [Compleat; PMID 19736317, 8062391, 11230181, 12048232, 10318867, 19538249, 9000051, 8978694, 9696811, 10419521, 9576906, 12374795, 10419538, 10775504, 16314316, 10428834, 10851137, 19303849, 10652278, 15567413, 17438144, 11443112, 9312027, 15385555, 11751639, 12077347, 15920471, 15044608, 12145306]